A biochemical reaction

Equation
UDP-N-acetyl-alpha-D-glucosamine + Poly(ribitol phosphate) <=> UDP + N-Acetyl-D-glucosaminyl-poly(ribitol phosphate)

Compounds
UDP (C00015, C9H14N2O12P2)
UDP-N-acetyl-alpha-D-glucosamine (C00043, C17H27N3O17P2)
Poly(ribitol phosphate) (C00653, (C5H11O7P)n)
N-Acetyl-D-glucosaminyl-poly(ribitol phosphate) (C04667)

Substrate-product pairs
UDP / UDP-N-acetyl-alpha-D-glucosamine (RC00005)
Poly(ribitol phosphate) / N-Acetyl-D-glucosaminyl-poly(ribitol phosphate) (RC00397)

This reaction is UDP-N-acetyl-D-glucosamine:poly(ribitol-phosphate) N-acetyl-D-glucosaminyltransferase.
KEGG reaction R02717

Enzymes
poly(ribitol-phosphate) alpha-N-acetylglucosaminyltransferase (EC 2.4.1.70)

Comment
Same as: R06182

Cross-references
RHEA: 21015
